PTAFR (Homo sapiens): relations recorded in Comparative Toxicogenomics Database
This database curates links between chemicals and genes. Its gene-to-gene pairs are inferred by rule, often only because both genes are linked to the same chemical, so the cited papers may not show a direct effect.

PTAFR controls expression of SELP [PMID 11116075].
PTAFR has its expression controlled by TGFB1 [PMID 30165855].
PTAFR is affected by (-)-demecolcine [PMID 23649840]; (-)-epigallocatechin 3-gallate [PMID 22079256]; 1-O-palmitoyl-2-O-(5-oxovaleryl)-sn-glycero-3-phosphocholine [PMID 16386258]; 17beta-estradiol [PMID 21826169, 30165855]; 2-naphthylamine [PMID 18247414]; Apafant; CGP 52608 [PMID 28238834]; Delta(9)-tetrahydrocannabinol [PMID 32103029]; N(alpha)-methyl-L-tryptophan [PMID 31054353]; Nicotine [PMID 18247414, 23825647]; Platelet Activating Factor [PMID 9065783, 10447766, 16386258]; S-(1,2-dichlorovinyl)-L-cysteine [PMID 35811015]; Selenium [PMID 21481475]; Vincristine [PMID 23649840]; acrolein [PMID 32699268]; aflatoxin B1 [PMID 21641981, 22100608, 27153756]; albuterol [PMID 18362475]; all-trans-retinoic acid [PMID 33167477]; alpha-pinene [PMID 32699268]; aristolochic acid A [PMID 33212167]; asbestos [PMID 22398240]; avobenzone [PMID 31016361]; benzo[a]pyrene [PMID 18247414, 21871943, 27901495, 35870112]; bisphenol A [PMID 21826169]; cadmium atom [PMID 21481475].
PTAFR is affected by cisplatin [PMID 27392435]; ethyl methanesulfonate [PMID 23649840]; formaldehyde [PMID 23649840]; lipopolysaccharide [PMID 35811015]; nickel atom [PMID 24768652]; o-anisidine [PMID 28089782]; ozone [PMID 32699268]; paracetamol [PMID 22230336]; perfluorooctanoic acid [PMID 36326898]; potassium chromate [PMID 22079256]; silicon dioxide [PMID 21602193, 22431001, 25351596, 25895662, 29341224]; sodium arsenite [PMID 34032870]; tris(2-butoxyethyl) phosphate [PMID 29024780]; valproic acid [PMID 29154799]; volatile organic compound [PMID 32699268]; zileuton [PMID 11529688].
PTAFR is in a complex with RORA.